nptx2b (ZFIN:ZDB-GENE-110328-1)
Organism: Danio rerio
Type: Gene Ontology causal activity model

Annotated activities:
- nptx2b acts causally upstream of or within regulation of neuronal synaptic plasticity [mutant phenotype: PMID 20920793]
- nptx2b acts causally upstream of or within regulation of circadian rhythm [mutant phenotype: PMID 20920793]